Ortholog: Bornaviridae RNA-directed RNA polymerase L
KEGG ortholog K21924
Symbol: L
EC: 2.7.7.48
